A KEGG ortholog group

Functional classification:
KEGG Orthology (KO) > Brite Hierarchies > Protein families: genetic information processing > Membrane trafficking
Membrane trafficking > Protein recycling > Rab GTPases and associated proteins > Rab4 associated proteins

Name of this ortholog: A-kinase anchor protein 10
KEGG ortholog K16526
Symbol: AKAP10

Genes in model organisms:
Homo sapiens (human): AKAP10
Mus musculus (house mouse): Akap10
Drosophila melanogaster (fruit fly): pkaap
Caenorhabditis elegans (nematode): rgs-5
Rattus norvegicus (rat): Akap10
Danio rerio (zebrafish): akap10

Cross-references:
GO: 0051018

References:
Tingley WG et al. Gene-trapped mouse embryonic stem cell-derived cardiac myocytes and human genetics implicate AKAP10 in heart rhythm regulation. Proc Natl Acad Sci U S A 104:8461-6 (2007) doi:10.1073/pnas.0610393104
